Organism: Homo sapiens
Source: PhosphoSitePlus regulatory sites

Modified sites with a known effect (1):
- S497 phosphorylation: GSLCSVFsPSFVQWE | domain Exportin-5 | function: protein conformation | note: isomerization of phosphorylated peptide by Pin1 in vitro | PMID 29445125

Protein: XPO5 (exportin 5)
Protein type: Karyopherin; Nuclear export; Nuclear import; RNA-binding
UniProt: Q9HAV4
